# cis-trans-Nepetalactol + 2 [Reduced NADPH---hemoprotein reductase] + 2 Oxygen <=> Iridotrial + 2 [Oxidized NADPH---hemoprotein reductase] + 3 H2O
KEGG reaction R12181

Equation:
cis-trans-Nepetalactol + 2 [Reduced NADPH---hemoprotein reductase] + 2 Oxygen <=> Iridotrial + 2 [Oxidized NADPH---hemoprotein reductase] + 3 H2O
